CTLA4: pathway-derived functional interactions
Reactome functional interaction network. Organism: Homo sapiens.

CTLA4 acts on [activation, same complex, shared input] PTPN11.
CTLA4 inhibits (-) [inhibition, shared input] CD28.
CTLA4 is acted on by [catalysis, same complex, shared input] FYN, LCK, LYN, SRC, YES1.
CTLA4 is functionally linked, without direction, to [same complex, same reaction, shared input] CD80, CD86.